Phosphorylation of SMARCC2 by ATM promotes interaction with MCPH1 and recruitment of SWI/SNF complexes to sites of DNA damage (Human).
GO-CAM causal activity model. Organism: Homo sapiens.
Gene products: ATM, MCPH1, SMARCA4, SMARCC2

Activities in causal order:
1. protein serine/threonine kinase activity, enabled by ATM [PMID 19525936]
   input: SMARCC2 [PMID 19525936]
   part of: DNA damage response [PMID 19525936]
   directly positively regulates (+) step 2 (MCPH1 chromatin-protein adaptor activity) [PMID 19525936]

2. chromatin-protein adaptor activity, enabled by MCPH1 [PMID 16217032, PMID 19525936]
   input: SWI/SNF complex [PMID 19525936]
   occurs in: site of DNA damage [PMID 19525936]
   part of: double-strand break repair via homologous recombination [PMID 16217032]
   directly positively regulates (+) step 3 (SMARCA4 ATP-dependent chromatin remodeler activity) [PMID 16217032, PMID 19525936]

3. ATP-dependent chromatin remodeler activity, enabled by SMARCA4 (part of SWI/SNF complex) [PMID 8895581]
   occurs in: chromatin [PMID 12065415]
   part of: positive regulation of double-strand break repair [PMID 16932743]